# cis-L-3-hydroxyproline dehydratase
KEGG ortholog K21624
Symbol: c3lhypd
EC: 4.2.1.171

Reactions catalysed:
- cis-3-Hydroxy-L-proline <=> 1-Pyrroline-2-carboxylate + H2O (R11625)

Pathways:
- Arginine and proline metabolism (map00330)

Functional classification:
- Enzymes > 4. Lyases > 4.2  Carbon-oxygen lyases > 4.2.1  Hydro-lyases > 4.2.1.171  cis-L-3-hydroxyproline dehydratase

Cross-references:
- COG: COG4948

References:
- Zhang X et al. A unique cis-3-hydroxy-l-proline dehydratase in the enolase superfamily. J Am Chem Soc 137:1388-91 (2015) doi:10.1021/ja5103986
